Chronic active BCR signaling in lymphoid malignancies
NF-κB Activation in Lymphoid Malignancies: Genetics, Signaling, and Targeted Therapy. Paula Grondona, et al. Biomedicines. 2018 Jun;6(2):38. PMC6027339, F2

Mechanisms of chronic active BCR signaling in lymphoid malignancies. (a) In the absence of its cognate antigen, proximal BCR signaling remains inactive, and thus the protein tyrosine kinase SYK is not recruited to the co-receptors CD79A and CD79B. The Src kinase LYN prevents hyperactivation of BCR signaling by initiation of a negative feedback loop involving CD22 phosphorylation and subsequent activation of the phosphatase SHP-1. Tonic BCR signaling promotes B-cell survival via the PI3K/AKT pathway in an antigen-independent manner; (b) Engagement of the BCR, for instance by self-antigens or pathogen-derived antigens, results in receptor clustering and the induction of an intracellular signaling cascade. The subsequent phosphorylation of tyrosine residues in the ITAM regions of CD79A/B by Src kinases (e.g., LYN) allows the recruitment of SYK which in turn phosphorylates the adapter protein BLNK and thus promotes the formation of a proximal signaling complex involving BTK and PLCγ2. While activation of the AKT signaling axis is achieved by the SYK-mediated phosphorylation of CD19 and subsequent recruitment of PI3K, PLCγ2 activity generates the second messengers DAG and IP3 the latter triggering the influx of Ca2+ into the cell. DAG and elevated Ca2+ levels activate PKCβ which induces activation of canonical NF-κB through the CBM signalosome. Whereas overexpression of SYK augments NF-κB activation in some lymphomas, mutations in the co-receptors CD79A/B prevent the internalization of activated BCRs and thus promote chronic BCR signaling. Proteins that are affected by recurrent genetic lesions in lymphoid malignancies are denoted with a red asterisk. BCR, B-cell receptor; BLNK, B-cell linker protein; BTK, Bruton’s tyrosine kinase; CBM, CARMA1/BCL10/MALT1; DAG, diacylglycerol; IP3, inositol 1,4,5-trisphosphate; ITAM, immunoreceptor tyrosine-based activation motif; PI3K, phosphoinositide 3-kinase; PKCβ, protein kinase Cβ; PLCγ2, phospholipase Cγ2; SHP-1, Src homology 2 domain phosphatase 1; SYK, spleen tyrosine kinase.

Text mining of the figure suggests these Homo sapiens genes: BCR, SYK, LYN, PLCG2, BLNK, BTK, CD79B, CD79A, CD19
